Selenoamino acid metabolism in an organism that the file does not name
Subsystem of Published model iMA945, a genome-scale metabolic model of an organism that the file does not name. It holds 1 reaction.
The model file names no subsystems; reactions are grouped by the subsystem or pathway that their identifiers have in BiGG, VMH, KEGG or MetaCyc, so a group may be only a fragment of its pathway.

1. Selenophosphate synthase, EC 2.7.9.3
   atp + h2o + seln → amp + pi + selnp  (cytoplasm)